MIBiG BGC0003155: streptothricin F

Organism: Streptomyces lavendulae NBRC 12789 (NCBI taxon 1914)
Biosynthetic class: NRPS, Type III; saccharide (glycosyltransferase BAL15748.1 (evidence: Knock-out construct [doi:10.1002/anie.201412190]))
Locus: AB684620.1, positions 6692-33327. Evidence linking the locus to the compound: Heterologous expression [doi:10.1038/nchembio.1040]
Annotation: completeness unknown, quality high, entry pending.

Compounds
- streptothricin F: class Arginine-derived, Monosaccharide; moieties β-Lysine, streptolidine, D-gulosamine; SMILES C1[C@H]([C@@H]2[C@@H](C(=O)N1)N=C(N2)N[C@H]3[C@@H]([C@@H]([C@H]([C@H](O3)CO)OC(=O)N)O)NC(=O)C[C@H](CCCN)N)O; structure evidence: NMR [doi:10.1038/nchembio.1040]; database ids pubchem:197034

Genes, in cluster order
- BAL15742.1: streptothricin acetyltransferase
- BAL15743.1: hypothetical protein
- BAL15744.1: hydrolase. predicted role: biosynthetic, additional; domains PF00561, Abhydrolase_6
- BAL15745.1: macrolide phosphotransferase. predicted role: biosynthetic, additional; domains APH
- BAL15746.1: NRPS. predicted role: biosynthetic, additional; domain order AMP-binding
- BAL15747.1: peptidase
- BAL15748.1: glycosyl transferase. predicted role: biosynthetic, additional; domains Glycos_transf_2
- BAL15749.1: carbamoyl-phosphate synthetase. predicted role: biosynthetic, additional; domains Dala_Dala_lig_C
- BAL15750.1: hypothetical protein. predicted role: biosynthetic, additional; domains PIG-L
- BAL15751.1: oxidoreductase. predicted role: biosynthetic, additional; domain order NAD_binding_4
- BAL15752.1: acyltransferase
- BAL15753.1: L-arginine beta-hydroxylase. predicted role: biosynthetic, additional; domains TauD
- BAL15754.1: NRPS. predicted role: biosynthetic; domain order AMP-binding - PCP
- BAL15755.1: aminotransferase. predicted role: biosynthetic, additional; domain order Aminotran_1_2
- BAL15756.1: L-lysine 2,3-aminotransferase
- BAL15757.1: regulatory protein
- BAL15758.1: carbamoyl transferase. predicted role: biosynthetic, additional; domains Carbam_trans_N
- BAL15759.1: NRPS. predicted role: biosynthetic, additional; domain order PP-binding - Epimerization
- BAL15760.1: ABC transporter. predicted role: transport
- BAL15761.1: ABC transporter. predicted role: transport

References: doi:10.1038/nchembio.1040, doi:10.1002/anie.201412190